Type: stimulus
Organism: Homo sapiens

Targets:
- [this stimulus] up-regulates DDB1 (indirect). PMID 24086042
- [this stimulus] up-regulates EDN1 (indirect). PMID 9767234
- [this stimulus] up-regulates GCH1 (indirect). PMID 9204951
- [this stimulus] up-regulates IL1A (indirect). PMID 9767234
- [this stimulus] up-regulates IL1B (indirect). PMID 9767234
- [this stimulus] up-regulates MC1R (indirect). PMID 9767234
- [this stimulus] up-regulates PAH (indirect). PMID 9204951
- [this stimulus] up-regulates TNF (indirect). PMID 19005488
- [this stimulus] up-regulates the quantity of calciol (small molecule) by chemical modification. PMID 30080183
- [this stimulus] down-regulates the quantity of cholesta-5,7-dien-3beta-ol (small molecule) by chemical modification. PMID 30080183

Regulator: UVB radiation
Identifier: SIGNOR-ST17